Ligand: propranolol
Type: synthetic organic, approved drug

Targets:
- β2-adrenoceptor [ADRB2] (antagonist, non-selective; pKi 9.0-9.3; human; PMID 10079020, 15655528, 10372227, 40887869, 41485077, 32832874, 21870877, 7557816)
- β2-adrenoceptor [ADRB2] (antagonist; pA2 8.7-9.6; human; PMID 12920204, 24608857, 41289653)
- β3-adrenoceptor [Adrb3] (antagonist, partial agonist, non-selective; pKi 6.5; rat; PMID 14744619)
- β3-adrenoceptor [ADRB3] (antagonist, partial agonist, non-selective; pKi 6.3-7.2; human; PMID 10079020, 15655528, 7921620, 14744619)
- β3-adrenoceptor [Adrb3] (antagonist, partial agonist, non-selective; pKi 6.6-6.8; mouse; PMID 7921620, 14744619)